Organism: Mustela putorius furo (European domestic ferret) (Mustela furo)

Sub-pathway: pyruvate from D-glyceraldehyde 3-phosphate
Step 1 of 5: Glyceraldehyde-3-phosphate dehydrogenase, gene GAPDH, UniProt A3FKF7, EC 1.2.1.12, 2.6.99.-
  D-glyceraldehyde 3-phosphate + phosphate + NAD(+) <=> (2R)-3-phospho-glyceroyl phosphate + NADH + H(+) [RHEA:10300]
  S-nitroso-L-cysteinyl-[GAPDH] + L-cysteinyl-[protein] => L-cysteinyl-[GAPDH] + S-nitroso-L-cysteinyl-[protein] [RHEA:66684]
  D-erythrose 4-phosphate + phosphate + NAD(+) = (2R,3R)-1,4-bisphosphoerythronate + NADH + H(+) [RHEA:86563]
  Regulation: Glyceraldehyde-3-phosphate dehydrogenase activity is inhibited by fumarate, via the formation of S-(2-succinyl)cysteine residues.
  Location: Cytoplasm, cytosol. Cytoplasm, cytoskeleton. Nucleus
  Function: Catalyzes the conversion of D-glyceraldehyde 3-phosphate (G3P) into 3-phospho-D-glyceroyl phosphate in glycolysis and the reverse reaction in gluconeogenesis (By similarity). Also catalyzes the side reaction which converts D-erythrose 4-phosphate to 1,4-bisphosphoerythronate with 3500-fold lower catalytic efficiency than it displays with G3P (By similarity). 1,4-bisphosphoerythronate is subsequently converted to 4-phosphoerythronate which can be dephosphorylated by PGP, preventing the accumulation of high 4-phosphoerythronate levels which would otherwise inhibit the pentose phosphate pathway (By similarity). Shows nitrosylase activity, thereby playing a role in nuclear functions (By similarity). Modulates the organization and assembly of the cytoskeleton. Facilitates the CHP1-dependent microtubule and membrane associations through its ability to stimulate the binding of CHP1 to microtubules (By similarity). Component of the GAIT (gamma interferon-activated inhibitor of translation) complex which mediates interferon-gamma-induced transcript-selective translation inhibition in inflammation processes. Upon interferon-gamma treatment assembles into the GAIT complex which binds to stem loop-containing GAIT elements in the 3'-UTR of diverse inflammatory mRNAs (such as ceruplasmin) and suppresses their translation. Also plays a role in innate immunity by promoting TNF-induced NF-kappa-B activation and type I interferon production, via interaction with TRAF2 and TRAF3, respectively (By similarity). Participates in nuclear events including transcription, RNA transport, DNA replication and apoptosis. Nuclear functions are probably due to the nitrosylase activity that mediates cysteine S-nitrosylation of nuclear target proteins such as SIRT1, HDAC2 and PRKDC (By similarity).

Pathway: glycolysis (carbohydrate degradation) in Mustela putorius furo (European domestic ferret) (Mustela furo).
